IolR - Streptomycetaceae
Streptomycetaceae, RegPrecise 3

Biological process: Inositol utilization
Regulator family: LacI
Regulator type: Transcription factor
Regulation mode: repressor
Genomes: Streptomyces avermitilis MA-4680 (2 genes); Streptomyces scabiei 87.22 (2 genes)
Most common sites: TCTTTGGACCGGTCCAAAAT, GATGTGGAACGGTCCAAGAG, CTCTTGGACCGTTCCACATC, ATTTTGGACCGGTCCAAAGA, GGCCTGGACCGTTCCACAGC, CGTTTGGAACGGTCCAAAAG

Regulated gene orthologs, most conserved first:
- iolR (Inositol utilization transcriptional regulator IolR, LacI family): 2 of 2 genomes (SAV_7156, SCAB_19101)
- iolG (Myo-inositol 2-dehydrogenase (EC 1.1.1.18)): 2 of 2 genomes (SAV_7155, SCAB_19091)
